A biochemical reaction

Equation:
8beta-Hydroxygermacrene A acid + [Reduced NADPH---hemoprotein reductase] + Oxygen <=> Eupatolide + [Oxidized NADPH---hemoprotein reductase] + 2 H2O

Compounds:
- H2O (C00001, H2O)
- Oxygen (C00007, O2)
- [Reduced NADPH---hemoprotein reductase] (C03024)
- [Oxidized NADPH---hemoprotein reductase] (C03161)
- Eupatolide (C09440, C15H20O3)
- 8beta-Hydroxygermacrene A acid (C22049, C15H22O3)

Substrate-product pairs:
- Eupatolide / 8beta-Hydroxygermacrene A acid (RC02572)

This reaction is 8beta-hydroxygermacra-1(10),4,11(13)-trien-12-oate,[reduced NADPH---hemoprotein reductase]:oxygen oxidoreductase (6alpha-hydroxylating).
KEGG reaction R12270

Enzymes:
- eupatolide synthase (EC 1.14.14.169)

Comment:
- two-step reaction (see R12267+R12268)
